Caption: Synthesis, sources and role of myo-inositol and D-chiro-inositol in insulin signaling pathway. Abbreviations: G6P, glucose-6-phosphate; MIPS1, myo-inositol-phosphate synthase; IMPase, inositol monophosphatase; IP3, inositol-trisphosphate; IP2, inositol-biphosphate; MI, myo-inositol; DCI, D-chiro-inositol; GLUT4, glucose transporter type 4; FFA, free fatty acids; IRS2, insulin receptor type 2; PI3K, phosphoinositide 3-kinase; GSK3β, glycogen synthase kinase 3β.
Paper: Inositols: From Established Knowledge to Novel Approaches. Simona Dinicola, et al. Int J Mol Sci. 2021 Oct;22(19):10575. PMC8508595, F2
Pathway figure: Inositols: From Established Knowledge to Novel Approaches
